MNXR169162: reaction in the MetaNetX namespace

Reaction: oxidized [electron-transfer flavoprotein] + undecanoyl-CoA = reduced [electron-transfer flavoprotein] + trans-2-undecenoyl-CoA
Not balanced or not checked.

The same reaction in each source database:
- Rhea 48200: undecanoyl-CoA + oxidized [electron-transfer flavoprotein] + H(+) = trans-2-undecenoyl-CoA + reduced [electron-transfer flavoprotein]
